Organism: Homo sapiens
Source: CORUM
Cell line: HeLa S3 cells
Purification: affinity chromatography technology; mass spectrometry studies of complexes
Reference: PMID 16387653

Subunits (4):
- JADE3 (jade family PHD finger 3): Protein Jade-3
- MEAF6 (MYST/Esa1 associated factor 6): Chromatin modification-related protein MEAF6
- ING4 (inhibitor of growth family member 4): Inhibitor of growth protein 4
- KAT7 (lysine acetyltransferase 7): Histone acetyltransferase KAT7

Complex: ING4 complex (ING4, JADE3, KAT7, MEAF6)
ING4 associates with the HBO1 HAT required for normal progression through S phase and the majority of histone H4 acetylation in vivo. ING subunits are probably crucial for acetylation of chromatin substrates.
Synonyms: ING4 complex (ING4, PHF16, HBO1, C1orf149)
Functions: mitotic cell cycle; angiogenesis; regulation of cell cycle
